A lipid-related gene of Homo sapiens (LIPID MAPS Proteome Database).

EC Number: 2.4.1.17
Catalytic Activity: UDP-glucuronate + acceptor = UDP + acceptor beta-D-glucuronoside.
Function: UDPGT is of major importance in the conjugation and subsequent elimination of potentially toxic xenobiotics and endogenous compounds.
Similarity: Belongs to the UDP-glycosyltransferase family.
Subcellular Location: Microsome membrane ; Single- pass membrane protein . Endoplasmic reticulum membrane ; Single-pass membrane protein .
KEGG pathways: Chemical carcinogenesis; Steroid hormone biosynthesis
GO function: glucuronosyltransferase activity (IEA)
GO process: lipid metabolic process (TAS)
GO component: endoplasmic reticulum (IEA); integral component of membrane (IEA)
Domains: UDP-glucuronosyl/UDP-glucosyltransferase

Together, these records describe UGT2B10, UDP glucuronosyltransferase 2 family, polypeptide B10 (Homo sapiens).